Organism: Danio rerio (Zebrafish) (Brachydanio rerio)

Sub-pathway: GDP-alpha-D-mannose from alpha-D-mannose 1-phosphate (GTP route)
Step 1 of 1: Mannose-1-phosphate guanylyltransferase regulatory subunit alpha-A, gene gmppaa, UniProt Q6GMK8
  Function: Regulatory subunit of the GMPPA-GMPPB mannose-1-phosphate guanylyltransferase complex; reduces the catalytic activity of GMPPB when part of the complex. Mediates allosteric feedback inhibition of GMPPB catalytic activity upon binding GDP-alpha-D-mannose. Together with GMPPB regulates GDP-alpha-D-mannose levels (By similarity). One of two paralogs (gmppaa and gmppab) that may have redundant functions (Probable).
Step 1 of 1: Mannose-1-phosphate guanylyltransferase regulatory subunit alpha-B, gene gmppab, UniProt Q7SXP8
  Function: Regulatory subunit of the GMPPA-GMPPB mannose-1-phosphate guanylyltransferase complex; reduces the catalytic activity of GMPPB when part of the complex. Mediates allosteric feedback inhibition of GMPPB catalytic activity upon binding GDP-alpha-D-mannose. Together with GMPPB regulates GDP-alpha-D-mannose levels (By similarity). One of two paralogs (gmppaa and gmppab) that may have redundant functions (Probable).
Step 1 of 1: Mannose-1-phosphate guanylyltransferase catalytic subunit beta, gene gmppb, UniProt Q6DBU5, EC 2.7.7.13
  alpha-D-mannose 1-phosphate + GTP + H(+) <=> GDP-alpha-D-mannose + diphosphate [RHEA:15229] PMID:33986552
  Cofactors: Mg(2+)
  Regulation: Enzyme activity is reduced by incorporation into the GMPPA-GMPPB mannose-1-phosphate guanylyltransferase complex. Allosterically inhibited, when part of the GMPPA-GMPPB complex, by GDP-alpha-D-mannose binding to GMPPA.
  Function: Catalytic subunit of the GMPPA-GMPPB mannose-1-phosphate guanylyltransferase complex (By similarity). Catalyzes the formation of GDP-mannose, an essential precursor of glycan moieties of glycoproteins and glycolipids (PubMed:33986552). Can catalyze the reverse reaction in vitro (By similarity). Together with GMPPA regulates GDP-alpha-D-mannose levels (PubMed:33986552).
  Evidence for the pathway: experimental (PMID:33986552)

Pathway: GDP-alpha-D-mannose biosynthesis (nucleotide-sugar biosynthesis) in Danio rerio (Zebrafish) (Brachydanio rerio).
